Organism: Homo sapiens
EC: 3.4.-.-

Function
Component of the microsomal signal peptidase complex which removes signal peptides from nascent proteins as they are translocated into the lumen of the endoplasmic reticulum

Reactions catalysed
Biotin-Carboxyl Carrying Protein => Biocytin

Enzyme or complex: Signal peptidase complex subunit 1 (SPCS1, UniProt Q9Y6A9)